Possible Homo sapiens genes, matched automatically to the figure's text: FAM3B, MPLKIP

Caption: Organization of Streptomyces sp. Go-475 cluster 31 presumably involved in angucycline biosynthesis, and suggested biosynthetic pathway up to 8-O-methyltratrangomycin.
Paper: Streptomyces spp. From Ethiopia Producing Antimicrobial Compounds: Characterization via Bioassays, Genome Analyses, and Mass Spectrometry. Moges Kibret, et al. Front Microbiol. 2018;9:1270. PMC6007079, F3
Pathway figure: Organization of Streptomyces sp
